Amiloride Action Pathway (SMP0000133, PW000342)

Organism: Homo sapiens
Category: Metabolite Pathway / Drug Action

Summary:
Amiloride is a diuretic that inhibits the sodium channels in the late distal convoluted tubule and collecting tube of the nephron where 1-2% of sodium reabsorption occurs. The inhibition of sodium reabsorption results in increased osmolarity in the lumen and decreased osmolarity in the interstitium of the nephron. This decreased osmotic gradient results in a modest diuresis. The drug is also potassium sparing. Potassium is typically excreted due to the electrochemical gradient produced by sodium reabsorption. Therefore, amiloride's inhibition of sodium reabsorption fails to produce an electrochemical gradient and therefore, inhibits potassium excretion. Amiloride causes an increase in sodium excretion and a decrease in potassium secretion. The drug is typically prescribed to patients with depleted potassium.

Reactions and transport:
1. Transport: Amiloride [Cytosol] => Amiloride [Extracellular Space]; transporter: Solute carrier family 22 member 2 (SLC22A2)
2. Transport: L-Cysteine [Extracellular Space] => L-Cysteine [Cytosol]; transporter: Neutral and basic amino acid transport protein rBAT/B(0,+)-type amino acid transporter 1 (SLC3A1, SLC7A9)
3. Transport: Organic Anion [Cytosol] => Organic Anion [Extracellular Space]; transporter: Solute carrier family 22 member 6 (SLC22A6)
4. Transport: Chloride ion [Cytosol] + Potassium [Cytosol] => Chloride ion [Extracellular Space] + Potassium [Extracellular Space]; transporter: Solute carrier family 12 member 6 (SLC12A6)
5. Transport: Sodium [Extracellular Space] + 2 Chloride ion [Extracellular Space] + Potassium [Extracellular Space] => 2 Chloride ion [Cytosol] + Potassium [Cytosol] + Sodium [Cytosol]; transporter: Solute carrier family 12 member 1 (SLC12A1)
6. Transport: Sodium [Extracellular Space] + Chloride ion [Extracellular Space] => Chloride ion [Cytosol] + Sodium [Cytosol]; transporter: Solute carrier family 12 member 3 (SLC12A3)
7. Transport: Chloride ion [Cytosol] => Chloride ion [Extracellular Space]; transporter: Chloride channel protein ClC-Ka (CLCNKA)
8. Transport: Imino acids [Extracellular Space] + Sodium [Extracellular Space] + Chloride ion [Extracellular Space] => Imino acids [Cytosol] + Chloride ion [Cytosol] + Sodium [Cytosol]; transporter: Sodium- and chloride-dependent transporter XTRP3 (SLC6A20)
9. Transport: 3 Sodium [Cytosol] + 2 Potassium [Extracellular Space] => 3 Sodium [Extracellular Space] + 2 Potassium [Cytosol]; transporter: Sodium/potassium ATPase (ATP1B2, ATP1A1, ATP1B1, FXYD2, ATP1A4, ATP1A2, ATP1B3, ATP1A3)
10. Transport: Organic Cation [Cytosol] => Organic Cation [Extracellular Space]; transporter: Solute carrier family 22 member 2 (SLC22A2)
11. Transport: Sodium [Extracellular Space] => Sodium [Cytosol]; transporter: Epithelial Sodium Channel (SCNN1G, SCNN1D, SCNN1B, SCNN1A)
12. Transport: Large Neutral Amino Acids [Cytosol] => Large Neutral Amino Acids [Extracellular Space]; transporter: SLC3A2/4F2hc Large neutral amino acids transporter small subunit 1 (SLC7A5, SLC3A2), SLC3A2/4F2hc Large neutral amino acids transporter small subunit 2 (SLC7A8, SLC3A2)
13. Transport: Sodium [Extracellular Space] + L-Amino acid [Extracellular Space] => L-Amino acid [Cytosol] + Sodium [Cytosol]; transporter: Excitatory amino acid transporter 3 (SLC1A1)
14. Transport: L-Amino acid [Cytosol] + Sodium [Cytosol] => Sodium [Extracellular Space] + L-Amino acid [Extracellular Space]; transporter: Sodium-coupled neutral amino acid transporter 4 (SLC38A4)
15. Transport: L-Amino acid [Cytosol] + Sodium [Cytosol] => Sodium [Extracellular Space] + L-Amino acid [Extracellular Space]; transporter: SLC3A2/4F2hc Y+L amino acid transporter 2 (SLC3A2, SLC7A6), SLC3A2/4F2hc Y+L amino acid transporter 1 (SLC7A7, SLC3A2)
16. Transport: Hydrogen carbonate [Extracellular Space] => Hydrogen carbonate [Cytosol]
17. Transport: Hydrogen carbonate [Cytosol] => Hydrogen carbonate [Extracellular Space]
18. Transport: Urea [Cytosol] => Urea [Extracellular Space]; transporter: Urea transporter 2 (SLC14A2)
19. Transport: Urea [Extracellular Space] => Urea [Cytosol]; transporter: Urea transporter 2 (SLC14A2)

Regulation:
Inhibition (-): Amiloride [Extracellular Space]; Epithelial Sodium Channel (SCNN1A, SCNN1G, SCNN1D, SCNN1B) [Cell Membrane]; Amiloride inhibition of Epithelial Sodium Channel

Linked pathways:
Transcription/Translation (SMP0000019) via Epithelial Sodium Channel, Sodium/potassium ATPase, Active Mineralocorticoid receptor (Homo sapiens)_Aldosterone; Amiloride inhibition of Epithelial Sodium Channel

Proteins:
Sodium/potassium-transporting ATPase subunit alpha-3 (ATP1A3, P13637); Solute carrier family 22 member 2 (SLC22A2, O15244); ATPase, (Na+)/K+ transporting, beta 4 polypeptide (B7ZKV8); Chloride channel protein ClC-Ka (CLCNKA, P51800); Sodium/potassium-transporting ATPase subunit gamma (FXYD2, P54710); Large neutral amino acids transporter small subunit 2 (SLC7A8, Q9UHI5); Sodium/potassium-transporting ATPase subunit beta-3 (ATP1B3, P54709); Solute carrier family 12 member 6 (SLC12A6, Q9UHW9); Sodium- and chloride-dependent transporter XTRP3 (SLC6A20, Q9NP91); Solute carrier family 22 member 6 (SLC22A6, Q4U2R8); 4F2 cell-surface antigen heavy chain (SLC3A2, P08195); Y+L amino acid transporter 1 (SLC7A7, Q9UM01); Y+L amino acid transporter 2 (SLC7A6, Q92536); Amiloride-sensitive sodium channel subunit delta (SCNN1D, P51172); Sodium/potassium-transporting ATPase subunit beta-1 (ATP1B1, P05026); Amiloride-sensitive sodium channel subunit beta (SCNN1B, P51168); Solute carrier family 12 member 3 (SLC12A3, P55017); Sodium/potassium-transporting ATPase subunit beta-2 (ATP1B2, P14415); Excitatory amino acid transporter 3 (SLC1A1, P43005); Sodium/potassium-transporting ATPase subunit alpha-4 (ATP1A4, Q13733); Urea transporter 2 (SLC14A2, Q15849); Sodium/potassium-transporting ATPase subunit alpha-1 (ATP1A1, P05023); Sodium-coupled neutral amino acid transporter 4 (SLC38A4, Q969I6); Amiloride-sensitive sodium channel subunit alpha (SCNN1A, P37088); B(0,+)-type amino acid transporter 1 (SLC7A9, P82251); Neutral and basic amino acid transport protein rBAT (SLC3A1, Q07837); Large neutral amino acids transporter small subunit 1 (SLC7A5, Q01650); Mineralocorticoid receptor (NR3C2, P08235); Amiloride-sensitive sodium channel subunit gamma (SCNN1G, P51170); Sodium/potassium-transporting ATPase subunit alpha-2 (ATP1A2, P50993); Solute carrier family 12 member 1 (SLC12A1, Q13621)

Metabolites:
Aldosterone; Amiloride; Chloride ion; Hydrogen carbonate; Imino acids; L-Amino acid; L-Cysteine; Large Neutral Amino Acids; Organic Anion; Organic Cation; Potassium; Sodium; Urea

References:
PMID 10653443, PMID 1092541, PMID 8278374, PMID 8023962, PMID 9654208, PMID 7490094, PMID 7762608, PMID 9813171, PMID 7499195, PMID 16423824, PMID 19520916, PMID 12107247, PMID 9260930, PMID 12089365, PMID 14702039, PMID 8812482